SBML model, repository aurelien-naldi/preliminary-covid-modeling: Apoptosis_03.06.2020


Species
- FAS/FASL_complex: symbol csa2; levels 0-1; fixed
- BAD/BBC3/BCL2L11_complex: symbol csa3; levels 0-1
- Apoptosome_complex: symbol csa5; levels 0-1
- TNF/TNFRSF1A_complex: symbol csa1; levels 0-1; fixed
- TRADD/FADD_complex: symbol csa6; levels 0-1
- BCL2/MCL1/BCL2L1_complex: symbol csa11; levels 0-1
- FADD: symbol sa10; levels 0-1
- CASP8: symbol sa14; levels 0-1
- CASP3: symbol sa17; levels 0-1
- CASP9_Cytoplasm: symbol sa19; levels 0-1
- BID: symbol sa23; levels 0-1
- CYCS: symbol sa25; levels 0-1
- APAF1: symbol sa27; levels 0-1; fixed
- AKT1: symbol sa29; levels 0-1
- BAX: symbol sa31; levels 0-1
- CASP7: symbol sa40; levels 0-1
- Apoptosis_phenotype: symbol sa41; levels 0-1
- M: symbol sa42; levels 0-1; fixed
- Orf7a: symbol sa43; levels 0-1; fixed
- TRADD: symbol sa44; levels 0-1; fixed
- CASP9_Cytoplasm: symbol sa47; levels 0-1; fixed
- Orf3a: symbol sa48; levels 0-1; fixed
- MAPK14: symbol sa50; levels 0-1
- E: symbol sa69; levels 0-1; fixed
- Orf3b: symbol sa72; levels 0-1; fixed
- Orf8a: symbol sa73; levels 0-1; fixed
- N: symbol sa74; levels 0-1; fixed
- Orf6: symbol sa75; levels 0-1; fixed
- S: symbol sa76; levels 0-1; fixed
- Orf9b: symbol sa77; levels 0-1; fixed
- BAD: symbol sa79; levels 0-1

Logical rules
- BAD/BBC3/BCL2L11_complex: level 1 if csa11 = 1; otherwise 0
   inputs: BCL2/MCL1/BCL2L1_complex (activates)
   PMID 31226023
- Apoptosome_complex: level 1 if sa25 = 1 and sa29 = 0; otherwise 0
   inputs: CYCS (activates), AKT1 (inhibits)
   PMID 31226023
- TRADD/FADD_complex: level 1 if sa10 = 1 and sa44 = 1 and csa1 = 1; otherwise 0
   inputs: FADD (activates), TRADD (activates), TNF/TNFRSF1A_complex (activates)
- BCL2/MCL1/BCL2L1_complex: level 1 if (sa43 = 1 or sa69 = 1) and sa79 = 0; otherwise 0
   inputs: Orf7a (activates), E (activates), BAD (inhibits)
   PMID 15694340
- FADD: level 1 if csa2 = 1; otherwise 0
   inputs: FAS/FASL_complex (activates)
   PMID 31226023
- CASP8: level 1 if sa10 = 1 or csa6 = 1; otherwise 0
   inputs: FADD (activates), TRADD/FADD_complex (activates)
   PMID 31226023
- CASP3: level 1 if sa14 = 1 or sa19 = 1; otherwise 0
   inputs: CASP8 (activates), CASP9_Cytoplasm (sa19) (activates)
   PMID 31226023
- CASP9_Cytoplasm (sa19): level 1 if csa5 = 1 and sa29 = 0; otherwise 0
   inputs: Apoptosome_complex (activates), AKT1 (inhibits)
   PMID 31226023
- BID: level 1 if sa14 = 1; otherwise 0
   inputs: CASP8 (activates)
   PMID 31226023
- CYCS: level 1 if sa50 = 1; otherwise 0
   inputs: MAPK14 (activates)
   PMID 31226023
- AKT1: level 1 if sa42 = 0; otherwise 0
   inputs: M (inhibits)
   PMID 31226023
- BAX: level 1 if (sa23 = 1 or csa3 = 1) and csa11 = 0; otherwise 0
   inputs: BID (activates), BAD/BBC3/BCL2L11_complex (activates), BCL2/MCL1/BCL2L1_complex (inhibits)
   PMID 31226023
- CASP7: level 1 if sa19 = 1 or sa14 = 1; otherwise 0
   inputs: CASP9_Cytoplasm (sa19) (activates), CASP8 (activates)
   PMID 31226023
- Apoptosis_phenotype: level 1 if sa40 = 1 or sa72 = 1 or sa73 = 1 or sa74 = 1 or sa76 = 1 or sa77 = 1 or sa75 = 1 or sa17 = 1; otherwise 0
   inputs: CASP7 (activates), Orf3b (activates), Orf8a (activates), N (activates), S (activates), Orf9b (activates), Orf6 (activates), CASP3 (activates)
   PMID 31226023, PMID 31226023, PMID 31226023, PMID 31226023, PMID 31226023, PMID 31226023
- MAPK14: level 1 if sa48 = 1; otherwise 0
   inputs: Orf3a (activates)
   PMID 31226023
- BAD: level 1 if sa29 = 0; otherwise 0
   inputs: AKT1 (inhibits)
   PMID 15694340
   Signor